Pyridoxine 5'-phosphate biosynthesis in Yersinia pseudotuberculosis serotype I (strain IP32953)

Class: Cofactor biosynthesis

Sub-pathway: pyridoxine 5'-phosphate from D-erythrose 4-phosphate
Step 1 of 5: D-erythrose-4-phosphate dehydrogenase, gene epd (YPTB3197), UniProt Q666Q0, EC 1.2.1.72
  D-erythrose 4-phosphate + NAD(+) + H2O = 4-phospho-D-erythronate + NADH + 2 H(+) [RHEA:12056]
  Location: Cytoplasm
  Function: Catalyzes the NAD-dependent conversion of D-erythrose 4-phosphate to 4-phosphoerythronate.
  Evidence for the pathway: by sequence model
Step 2 of 5: Erythronate-4-phosphate dehydrogenase, gene pdxB (YPTB2620), UniProt Q668W7, EC 1.1.1.290
  4-phospho-D-erythronate + NAD(+) = (R)-3-hydroxy-2-oxo-4-phosphooxybutanoate + NADH + H(+) [RHEA:18829]
  Location: Cytoplasm
  Function: Catalyzes the oxidation of erythronate-4-phosphate to 3-hydroxy-2-oxo-4-phosphonooxybutanoate.
  Evidence for the pathway: by sequence model
Step 3 of 5: Phosphoserine aminotransferase, gene serC (YPTB1414), UniProt Q66CI9, EC 2.6.1.52
  O-phospho-L-serine + 2-oxoglutarate = 3-phosphooxypyruvate + L-glutamate [RHEA:14329]
  4-(phosphooxy)-L-threonine + 2-oxoglutarate = (R)-3-hydroxy-2-oxo-4-phosphooxybutanoate + L-glutamate [RHEA:16573]
  Cofactors: pyridoxal 5'-phosphate
  Location: Cytoplasm
  Function: Catalyzes the reversible conversion of 3-phosphohydroxypyruvate to phosphoserine and of 3-hydroxy-2-oxo-4-phosphonooxybutanoate to phosphohydroxythreonine.
  Evidence for the pathway: by sequence model
Step 4 of 5: 4-hydroxythreonine-4-phosphate dehydrogenase, gene pdxA (YPTB0634), UniProt Q3V7Q4, EC 1.1.1.262
  4-(phosphooxy)-L-threonine + NAD(+) = 3-amino-2-oxopropyl phosphate + CO2 + NADH [RHEA:32275]
  Cofactors: Zn(2+), Mg(2+), Co(2+)
  Location: Cytoplasm
  Evidence for the pathway: by sequence model
Step 5 of 5: Pyridoxine 5'-phosphate synthase, gene pdxJ (YPTB2887), UniProt Q3V7P0, EC 2.6.99.2
  3-amino-2-oxopropyl phosphate + 1-deoxy-D-xylulose 5-phosphate = pyridoxine 5'-phosphate + phosphate + 2 H2O + H(+) [RHEA:15265]
  Location: Cytoplasm
  Function: Catalyzes the complicated ring closure reaction between the two acyclic compounds 1-deoxy-D-xylulose-5-phosphate (DXP) and 3-amino-2-oxopropyl phosphate (1-amino-acetone-3-phosphate or AAP) to form pyridoxine 5'-phosphate (PNP) and inorganic phosphate.
  Evidence for the pathway: by sequence model
